Reaction catalysed:
- a quinone + hydrogen sulfide + sulfite + 2 H(+) = thiosulfate + a quinol
Rhea reactions: a quinone + hydrogen sulfide + sulfite + 2 H(+) = thiosulfate + a quinol (RHEA:50736)
Cofactors recorded on its proteins: [4Fe-4S] cluster (1), Mo-bis(molybdopterin guanine dinucleotide) (1)

Swiss-Prot proteins (1 in 1 organisms):
- Salmonella typhimurium (strain LT2 / SGSC1412 / ATCC 700720): phsA (P37600)

This is EC 1.8.5.5, thiosulfate reductase (quinone).
Class: Oxidoreductases (EC 1.-.-.-) > Acting on a sulfur group of donors (EC 1.8.-.-) > With a quinone or similar compound as acceptor (EC 1.8.5.-)
Comments:
- The enzyme, characterized from the bacterium Salmonella enterica, is similar to EC 1.17.5.3.
- The reaction occurs in vivo in the direction of thiosulfate disproportionation, which is highly endergonic.
- It is driven by the proton motive force that occurs across the cytoplasmic membrane.
